didesethylflurazepam
Danio rerio, Comparative Toxicogenomics Database, MeSH C033473

Effects on cell and tissue processes:
- [1-Methyl-4-phenyl-1,2,3,6-tetrahydropyridine affects heterocycle metabolic process] which results in decreased abundance of didesethylflurazepam, in Embryo, Nonmammalian (PMID 38925209)
- nicotinamide-beta-riboside inhibits the reaction [[1-Methyl-4-phenyl-1,2,3,6-tetrahydropyridine affects heterocycle metabolic process] which results in decreased abundance of didesethylflurazepam], in Embryo, Nonmammalian (PMID 38925209)
